Drug group: Propofol
KEGG drug group DG00797

Class:
- Neuropsychiatric agent
- DG01567  GABA-A receptor agonist
- DG02030  Anesthetics
- DG02027  General anesthetics

Members:
- D00549  Propofol (JAN/USP/INN)  <JP/US>
- D04257  Fospropofol disodium (USAN)

Comment:
- ATC code: N01AX10
